Wasabi ingredient, wasabi sulfinyl 6‐methylsulfinylhexyl isothiocyanate, activates carbonic anhydrase‐dependent transmembrane HCO3 −‐H+‐Na+‐Ca2+ transport via SLC4As–NHE–NCX–PMCA axis
6‐Methylsulfinylhexyl isothiocyanate activates carbonic anhydrase‐dependent HCO3
−/H+/Na+/Ca2+ transport via SLC4As–NHE–NCX–PMCA axis in odontoblasts. Yoshiaki Furusawa, et al. J Physiol. 2026 Feb 24;604(7). PMC13039253, F16

A, during physiological dentin formation, Ca2+ signalling is mediated by two closely related components: Ca2+ influx from the extracellular medium and Ca2+ release from intracellular Ca2+ stores. Ca2+ influx is caused by the activation of transient receptor potential (TRP) channels, Piezo channels and/or store‐operated Ca2+ channels, while Ca2+ release from intracellular Ca2+ stores is mediated by inositol‐1,4,5‐trisphosphate receptors or ryanodine receptors in response to G‐protein coupled receptor activation or depolarisation (see Introduction). This mobilised intracellular Ca2+ is extruded to the extracellular medium via the subtypes of NCX and Ca2+‐ATPase (PMCA) in the distal end of plasma membrane in odontoblasts (i.e. dentin‐mineralising front) to drive dentinogenesis (see also Kimura et al., 2018, 2016, 2021). Note that the extracellular concentration of Ca2+ is 2–3 times higher in the predentin region than in the dental pulp, while Na+ concentrations are 3–5 times lower in the dentinal fluid at the dentin‐forming site than in serum due to the Na+ incorporation mechanism that couples with Ca2+ extrusion via Na+–Ca2+ exchange in odontoblasts. This system is caused by Ca2+ extrusion via NCX using the transmembrane Na+ gradient, resulting in a lower concentration of Na+ at the mineralising front of the predentin region (see also Tsumura et al., 2010). Our preliminary results showed that the NCX inhibitor KB‐R7943 and the carbonic anhydrase inhibitor dorzolamide both inhibited mineralisation, suggesting that the Ca2 +‐extrusion activity of NCX and carbonic anhydrase were involved in physiological dentin formation. Together with our present findings, these results suggest that DIDS‐sensitive SLC4A transporters (SLC4A1, SLC4A2, SLC4A3, SLC4A8 and SLC4A9), along with Ca2 +‐ATPase, NCX and carbonic anhydrase activity, also contribute to physiological dentin formation. B, 6‐MSITC induced enhancement of reactionary dentinogenesis, as dentin regeneration. 6‐MSITC applied to the dentin surface penetrates to the odontoblasts, reaches and passes through the cell membrane, and acts on the intracellular signalling pathway. The 6‐MSITC activates intracellular CA to produce and transport H+ and HCO3 − extracellularly. Furthermore, SLC4As (SLC4A1, SLC4A2, SLC4A3, SLC4A8 and SLC4A9 but not SLC4A4; see Discussion) play an important role in excluding HCO3 − in an electrically neutral way. This HCO3 − transport results in extracellular pH elevation. NHE excludes H+ by incorporating Na+ into the cell resulting in further decreases in extracellular Na+ concentration (see above); it reverses the transmembrane Na+ gradient to drive Na+‐Ca2+ exchange. In this situation, NCX operates in the Ca2+ influx mode (reverse mode of NCX activity). Subsequently, intracellularly accumulated Ca2+ through NCX activity together with Ca2 from the Ca2+ mobilisation pathway is extruded by PMCA into the extracellular space, as a dentin mineralisation front. Extruded Ca2+ easily precipitates at the dentin mineralising front, where there is an extracellularly high pH environment, to produce reactionary/regenerative dentin

Automatic matches of the figure's words to Homo sapiens gene names (unchecked): NACA2, SLC4A1, SLC4A8
